Curated chemical-gene interactions, Comparative Toxicogenomics Database
Organism: organism not stated

Interactions in context:
- the compound binds to and results in decreased activity of AHR protein (PMID 21205633)

Compound: Phenanthrolines (MeSH D010618)
